alosetron
organism not stated, Comparative Toxicogenomics Database, MeSH C090840

Interactions in context:
- CYP2C9 affects the metabolism of alosetron (PMID 11304902, 11304903)
- CYP3A4 affects the metabolism of alosetron (PMID 11304902, 11304903)
